# The Short Chain Fatty Acid Uptake (AtoE) Family (TC 2.A.73)

Transporter Classification Database family. Class 2: Electrochemical Potential-driven Transporters; subclass 2.A: Porters (uniporters, symporters, antiporters).

AtoE of E. coli has been examined functionally and topologically (Daley et al., 2002). It may transport short chain fatty acids into the E. coli cell (Salanitro and Wegener, 1971). Members of the AtoE derive from proteobacteria of the α-, β-, γ-, δ- and ε-subgroups, Bacteroidetes, Fusobacteria, Acidobacteria, Firmicutes, Actinobacteria and Archaea. They are of fairly uniform size (425-487 aas). Topological analyses of AtoE family members suggest 10 TMSs in a 5 + 5 arrangement. Phylogenetic analyses indicate that AtoE family members are diverse in function with several non-orthologous sets. Further, the tree suggests either that horizontal transfer or early gene duplication followed by selective loss of genetic material in some organisms has occurred (T.E. Verlhac and M.H. Saier, unpublished results).

The reaction presumed to be catalyzed by AtoE is:

short chain fatty acid (out) + H+ (out) → short chain fatty acid (in) + H+ (in)